CSA (CSA-CUL4A-COP9-NEDD8-ERCC8 (CSA) E3 UBIQITINE LIGASE)
Signalling relations curated in SPIKE. Organism: Homo sapiens.
E3-ub ligase

- Complex with members: ERCC8, NEDD8, COP9, DDB1-CUL4A
- Upstream: COP9 inhibits (-) CSA by deubiqitination, acting on ERCC8 [Groisman 2003, PMID 12732143]
- Downstream: CSA inhibits (-) ERCC6 by ubiquitination [Nardo 2009, PMID 19329487]